MNXR200349: reaction in the MetaNetX namespace

Reaction: alpha-D-mannosyl-(1->4)-[3-O-methyl-alpha-D-mannosyl-(1->4)]10-1-O,3-O-dimethyl-alpha-D-mannose + H2O = alpha-D-mannosyl-(1->4)-[3-O-methyl-alpha-D-mannosyl-(1->4)]5-3-O-methyl-D-mannose + [3-O-methyl-alpha-D-mannosyl-(1->4)]4-1-O,3-O-dimethyl-alpha-D-mannose
Mass and charge balanced.
Compounds:
- alpha-D-mannosyl-(1->4)-[3-O-methyl-alpha-D-mannosyl-(1->4)]10-1-O,3-O-dimethyl-alpha-D-mannose (MNXM1560060; metacycM:CPD-26459), C84H146O61, charge 0, SMILES CO[C@H]1O[C@H](CO)[C@@H](O[C@H]2O[C@H](CO)[C@@H](O[C@H]3O[C@H](CO)[C@@H](O[C@H]4O[C@H](CO)[C@@H](O[C@H]5O[C@H](CO)[C@@H](O[C@H]6O[C@H](CO)[C@@H](O[C@H]7O[C@H](CO)[C@@H](O[C@H]8O[C@H](CO)[C@@H](O[C@H]9O[C@H](CO)[C@@H](O[C@H]%10O[C@H](CO)[C@@H](O[C@H]%11O[C@H](CO)[C@@H](O[C@H]%12O[C@H](CO)[C@@H](O)[C@H](O)[C@@H]%12O)[C@H](OC)[C@@H]%11O)[C@H](OC)[C@@H]%10O)[C@H](OC)[C@@H]9O)[C@H](OC)[C@@H]8O)[C@H](OC)[C@@H]7O)[C@H](OC)[C@@H]6O)[C@H](OC)[C@@H]5O)[C@H](OC)[C@@H]4O)[C@H](OC)[C@@H]3O)[C@H](OC)[C@@H]2O)[C@H](OC)[C@@H]1O
- H2O (WATER; mnx:WATER), H2O, charge 0, SMILES [H]O[H]
- alpha-D-mannosyl-(1->4)-[3-O-methyl-alpha-D-mannosyl-(1->4)]5-3-O-methyl-D-mannose (MNXM1560063; metacycM:CPD-26462), C48H84O36, charge 0, SMILES CO[C@@H]1[C@H](O)[C@@H](O[C@H]2[C@H](OC)[C@H](O)[C@@H](O[C@H]3[C@H](OC)[C@H](O)[C@@H](O[C@H]4[C@H](OC)[C@H](O)[C@@H](O[C@H]5[C@H](OC)[C@H](O)[C@@H](O[C@H]6[C@H](OC)[C@H](O)C(O)O[C@@H]6CO)O[C@@H]5CO)O[C@@H]4CO)O[C@@H]3CO)O[C@@H]2CO)O[C@H](CO)[C@H]1O[C@H]1O[C@H](CO)[C@@H](O)[C@H](O)[C@@H]1O
- [3-O-methyl-alpha-D-mannosyl-(1->4)]4-1-O,3-O-dimethyl-alpha-D-mannose (MNXM1560065; metacycM:CPD-26464), C36H64O26, charge 0, SMILES CO[C@H]1O[C@H](CO)[C@@H](O[C@H]2O[C@H](CO)[C@@H](O[C@H]3O[C@H](CO)[C@@H](O[C@H]4O[C@H](CO)[C@@H](O[C@H]5O[C@H](CO)[C@@H](O)[C@H](OC)[C@@H]5O)[C@H](OC)[C@@H]4O)[C@H](OC)[C@@H]3O)[C@H](OC)[C@@H]2O)[C@H](OC)[C@@H]1O
EC numbers: 3.2.1.bf

The same reaction in each source database:
- MetaCyc RXN-23878: alpha-D-mannosyl-(1->4)-[3-O-methyl-alpha-D-mannosyl-(1->4)]10-1-O,3-O-dimethyl-alpha-D-mannose + H2O => alpha-D-mannosyl-(1->4)-[3-O-methyl-alpha-D-mannosyl-(1->4)]5-3-O-methyl-D-mannose + [3-O-methyl-alpha-D-mannosyl-(1->4)]4-1-O,3-O-dimethyl-alpha-D-mannose
